a (2E)-hexadec-2-enoyl-[acp domain within a fatty acid synthase] (cpd48438) in ModelSEED biochemistry

formula C30H54N3O9PR2S, charge 0; SMILES *[NH2+][C@@H](COP(=O)([O-])OCC(C)(C)[C@@H](O)C(=O)NCCC(=O)NCCSC(=O)/C=C/CCCCCCCCCCCCC)C(*)=O

MetaCyc 2-Hexadecenoyl-TYPE-I-FAS-ACPs

Formed in:
- a (3R)-3-hydroxyhexadecanoyl-[acp domain within a fatty acid synthase] <=> H2O + a (2E)-hexadec-2-enoyl-[acp domain within a fatty acid synthase] (rxn57560)
- NADP + a palmitoyl-[acp domain within a fatty acid synthase] <=> NADPH + H+ + a (2E)-hexadec-2-enoyl-[acp domain within a fatty acid synthase] (rxn57841)